MNXR206977: reaction in the MetaNetX namespace

Reaction: L-threonine (MNXM142) + L-isoleucine (MNXM728337) + L-arginine (MNXM739527) = Threonyl-Isoleucyl-Arginine (MNXM1560772) + 2 H2O (WATER)
Mass and charge balanced.
Compounds:
- L-threonine (MNXM142; chebi:57926), C4H9NO3, charge 0, SMILES C[C@@H](O)[C@H]([NH3+])C(=O)[O-]
- L-isoleucine (MNXM728337; chebi:58045), C6H13NO2, charge 0, SMILES CC[C@H](C)[C@H]([NH3+])C(=O)[O-]
- L-arginine (MNXM739527; chebi:32682), C6H15N4O2, charge 1, SMILES NC(=[NH2+])NCCC[C@H]([NH3+])C(=O)[O-]
- Threonyl-Isoleucyl-Arginine (MNXM1560772; vmhM:thrilearg), C16H33N6O5, charge 1, SMILES [H]/N=C(\N)NCCCC(N=C(O)C(N=C(O)C([NH3+])C(C)O)C(C)CC)C(=O)O
- H2O (WATER; mnx:WATER), H2O, charge 0, SMILES [H]O[H]

The same reaction in each source database:
- VMH THRILEARGr: 2 Water + Threonyl-Isoleucyl-Arginine => L-threonine + L-arginine + L-isoleucine
